Pathway: molybdopterin biosynthesis
Organism: Bacillus cereus (strain AH820)

Class: Cofactor biosynthesis

Member: Cyclic pyranopterin monophosphate synthase, gene moaC (BCAH820_4841), UniProt B7JSY7, EC 4.6.1.17
  (8S)-3',8-cyclo-7,8-dihydroguanosine 5'-triphosphate = cyclic pyranopterin phosphate + diphosphate [RHEA:49580]
  Function: Catalyzes the conversion of (8S)-3',8-cyclo-7,8-dihydroguanosine 5'-triphosphate to cyclic pyranopterin monophosphate (cPMP).
  Evidence for the pathway: by sequence model
